CD9 (CD9 molecule)
Signalling relations curated in SPIKE. Organism: Homo sapiens.

Interacts with: ITGA5 (IP) [PMID 16189514]; CD59 (IP) [PMID 16189514]; ADAM2 (IP) [PMID 16189514]; CD81 (IP) [PMID 16189514]; TSPAN4 (IP) [PMID 16189514]; SERPINH1 (IP) [PMID 16189514]